Reaction: diphosphate + AMP + L-Tryptophanyl-tRNA(Trp) = ATP + L-tryptophan + tRNA
Not balanced or not checked.

The same reaction in each source database:
- ModelSEED: ATP + L-Tryptophan + tRNA = PPi + AMP + L-Tryptophanyl-tRNA(Trp)

Names: Tryptophanyl-tRNA synthetase, mitochondrial; MSW1; Tryptophanyl-tRNA synthetase

Source identifiers: ModelSEED rxn13033
MetaNetX MNXR137299
